Reactions and enzymes of one metabolic pathway
- germanicol synthase (EC 5.4.99.34) [Arabidopsis thaliana LUP1]; beta-amyrin synthase (EC 5.4.99.39) [Arabidopsis thaliana LUP1, LUP2, BAS]; alpha-amyrin synthase (EC 5.4.99.40) [Arabidopsis thaliana LUP2]; lupeol synthase (EC 5.4.99.41) [Arabidopsis thaliana LUP1, LUP2]: (3S)-2,3-epoxy-2,3-dihydrosqualene = beta-amyrin
   note: natural substrates
   ids: KEGG R06469; MetaCyc RXN-7570; BRENDA BR48944
- no enzyme assigned: beta-amyrin + reduced [NADPH-hemoprotein reductase] + dioxygen = erythrodiol + oxidized [NADPH-hemoprotein reductase] + H2O
   note: natural substrates, generic, protein
   ids: MetaCyc RXN-13503
- no enzyme assigned: erythrodiol + reduced [NADPH-hemoprotein reductase] + dioxygen = oleanolic aldehyde + oxidized [NADPH-hemoprotein reductase] + H2O
   note: natural substrates, generic, protein
   ids: MetaCyc RXN-13504
- no enzyme assigned: oleanolic aldehyde + reduced [NADPH-hemoprotein reductase] + dioxygen = oleanolate + oxidized [NADPH-hemoprotein reductase] + H2O + H+
   note: natural substrates, generic, protein
   ids: MetaCyc RXN-13505
Gene names in square brackets are Swiss-Prot proteins with that EC number.

Pathway: oleanolate biosynthesis (MetaCyc pathway; reactions matched in BKMS-react)